# BRD7
Organism: Homo sapiens

Complexes listed under this subunit:
1. BRD7 x4 [PDB; PDB:6v16, PDB:6v0q, PDB:6v17]